Protein complexes predicted from mass spectrometry experiments, hu.MAP 3.0, confidence level 1 of 6 (1 is the highest)
Organism: Homo sapiens

Complex 03360.1: PRSS1, PRSS2, CD8B, FCER1A, PRSS3
Complex 03361.1: HAX1, INTS8, SQOR
Complex 03362.1: LAD1, FLNA, ACTG1, HSPB7
Complex 03363.1: HOXD3, ANXA10
Complex 03364.1: ATXN1L, ATXN1, CLASRP
Complex 03365.1: CCDC88B, CD2BP2
Complex 03366.1: DOCK10, DOCK9
Complex 03367.1: PTPN21, RHPN1
Complex 03368.1: UGT1A3, UGT1A5
Complex 03369.1: CLK1, CLK2, RBBP6
Complex 03370.1: BCHE, PRIMA1
Complex 03371.1: VPS8, TGFBRAP1, VPS39, VPS11
Complex 03372.1: CMTM4, RFT1
Complex 03373.1: ECHS1, GMPS, UBE2L3, LZIC
Complex 03374.1: TMEM270, C19orf53
Complex 03375.1: FTH1, ZNF133, NCOA4, ZNF317
Complex 03376.1: KPNA4, KIFC1
Complex 03377.1: SCO2, GART, IRAK1, GGT7, NUBP2
Complex 03378.1: B3GALT2, IGSF6, GNPTAB
Complex 03379.1: KISS1, VARS2
Complex 03380.1: RNFT1, IL17RB
Complex 03381.1: CARMIL1, PARM1
Complex 03382.1: MYH6, ACTN2
Complex 03383.1: TH, DNAJC12
Complex 03384.1: SETD6, RPL36AL
Complex 03385.1: TUBAL3, TXNDC9, TCP11L2, TUBA1C
Complex 03386.1: CYP2C8, CYP2C9, CYP2C18, CYP2C19, SLC75A1, AACS
Complex 03387.1: CEBPB, ATF4
Complex 03388.1: BUB1B, CDC27, RRM2, NEK2, ANAPC15, CDC20, CDC16, GNPTAB, CDC26, ANAPC16, ANAPC13, ANAPC1, CFAP97, CDC23, ANAPC7, ANAPC5, ANAPC4, ANAPC2, FBXO5, FZR1, ANAPC10
Complex 03389.1: VDAC1, RMND1
Complex 03390.1: TMEM255B, ADAM19
Complex 03391.1: MAN1A1, MGAT2, BPNT2
Complex 03392.1: ENTPD6, SEL1L3
Complex 03393.1: RRM1, FBXO48
Complex 03394.1: DNAJA2, RADX
Complex 03395.1: CFL1, DSTN, PTGR3, JMY, GKN1, CFL2
Complex 03396.1: PDYN, ACAD11
Complex 03397.1: CTU2, CCDC120, CYTH4
Complex 03398.1: MSH5, PDE5A
Complex 03399.1: KANSL1, PHF20, DUS2
